# PKH1

Organism: Saccharomyces cerevisiae
Source: iPTMnet
Note: the organism is that of the substrates

Substrates (phosphorylation sites) (6):
- SCH9 (serine/threonine protein kinase SCH9): T570 (PhosphoGRID); T570 (UniProt); PMID 10074427, 15470109, 17560372, 17563356, 18407956, 20489023
- YPK1 (serine/threonine protein kinase YPK1): T504 (PhosphoGRID); T504 (UniProt); T662 (UniProt); PMID 10074427, 15470109, 15665377, 20489023, 15840588
- YPK2 (putative protein kinase YPK2): T501 (PhosphoGRID); PMID 10074427, 17563356, 18407956, 20489023
- SLM1 (phosphatidylinositol 4,5-bisphosphate-binding protein): S659 (PhosphoGRID); PMID 17101780
- DUR3 (Dur3p): S251 (PhosphoGRID); T250 (PhosphoGRID); T684 (PhosphoGRID); PMID 17218313
- PKC1 (protein kinase C): T983 (PhosphoGRID); PMID 10074427, 10567559, 15470109, 18407956
